# Endoplasmic reticulum-Golgi intermediate compartment
Organism: Homo sapiens
Source: UniProt location, location

Members (25):
1. AZIN2, CHP1, CNIH4, COPB1, DDHD2, ECPAS, GBF1, HMGB1, INPP5B, MCFD2, MTMR6, MYDGF, PROM1, PTPN2, RAB6B, SCYL1, STK17B, TMEM203, TRAPPC12, TRAPPC2, TRAPPC2B, UGGT1, UGGT2, VMA22, WHAMM